3-methyladenine (part 4 of 4)
Homo sapiens, Comparative Toxicogenomics Database, MeSH C025946

- 3-methyladenine inhibits the reaction [[Quercetin results in increased lipid oxidation] which results in increased abundance of Malondialdehyde], in Tongue, Cell Line, Tumor (PMID 40009568)
- 3-methyladenine inhibits the reaction [beta-lapachone results in increased membrane lipid catabolic process], in Colon, Cell Line, Tumor (PMID 38218311)
- 3-methyladenine inhibits the reaction [Cannabidiol results in increased mitochondrial depolarization], in Placenta, Trophoblasts, Cell Line, Transformed, Mitochondria (PMID 34302491)
- 3-methyladenine inhibits the reaction [sepantronium results in increased mitochondrial depolarization], in K562 Cells, Mitochondria (PMID 31837377)
- 3-methyladenine affects the reaction [[9-bromo-5-(4,5-dimethoxy-1,3-dihydroisobenzofuran-1-yl)-4-methoxy-6-methyl-5,6,7,8-tetrahydro-(1,3)-dioxolo(4,5-g)isoquinoline affects mitotic cell cycle process] which affects mitotic G1 phase], in Prostate, Cell Line, Tumor, Cell Nucleus (PMID 20404319)
- 3-methyladenine inhibits the reaction [2,4,4'-trichlorobiphenyl results in increased negative regulation of autophagosome maturation], in Hepatocytes, Cell Line (PMID 29518472)
- 3-methyladenine inhibits the reaction [[2,4,4'-trichlorobiphenyl results in increased negative regulation of autophagosome maturation] which results in decreased degradation of SQSTM1 protein], in Hepatocytes, Cell Line (PMID 29518472)
- 3-methyladenine affects negative regulation of autophagy, in T-Lymphocytes, Cell Line, Tumor (PMID 24331535)
- 3-methyladenine inhibits the reaction [Resveratrol affects negative regulation of cell death], in Human Umbilical Vein Endothelial Cells (PMID 23358928)
- 3-methyladenine inhibits the reaction [alisol A 24-acetate results in increased negative regulation of cell growth], in Kidney Tubules, Proximal (PMID 28408883)
- 3-methyladenine inhibits the reaction [alisol B 23-acetate results in increased negative regulation of cell growth], in Kidney Tubules, Proximal (PMID 28408883)
- 3-methyladenine inhibits the reaction [2,4,4'-trichlorobiphenyl results in increased negative regulation of cell population proliferation], in Hepatocytes, Cell Line (PMID 29518472)
- 3-methyladenine inhibits the reaction [2,5,2',5'-tetrachlorobiphenyl results in increased negative regulation of cell population proliferation], in Hepatocytes, Cell Line (PMID 29518472)
- 3-methyladenine inhibits the reaction [Acetaldehyde results in increased negative regulation of cell population proliferation], in Hep G2 Cells (PMID 35595033)
- 3-methyladenine inhibits the reaction [Curcumin results in increased negative regulation of cell population proliferation], in A549 Cells (PMID 36640941)
- 3-methyladenine inhibits the reaction [Ethanol results in increased negative regulation of cell population proliferation], in Hep G2 Cells (PMID 35595033)
- 3-methyladenine inhibits the reaction [polyphyllin I results in increased negative regulation of cell population proliferation], in Myeloid Cells, Cell Line, Tumor (PMID 31421117)
- 3-methyladenine inhibits the reaction [Quercetin results in increased negative regulation of cell population proliferation], in HL-60 Cells (PMID 28251795)
- 3-methyladenine promotes the reaction [Doxorubicin results in increased negative regulation of cell population proliferation], in Intestine, Large, Cell Line, Tumor (PMID 31563593)
- 3-methyladenine promotes the reaction [Quercetin results in increased negative regulation of cell population proliferation], in HL-60 Cells (PMID 28251795)
- 3-methyladenine results in increased negative regulation of cell population proliferation, in Liver, Epithelial Cells, Cell Line (PMID 29110394)
- [pyrazolanthrone co-treated with 3-methyladenine] inhibits the reaction [polyphyllin I results in increased negative regulation of cell population proliferation], in Myeloid Cells, Cell Line, Tumor (PMID 31421117)
- 3-methyladenine inhibits the reaction [BO-1012 results in increased negative regulation of mitotic cell cycle], in HeLa Cells (PMID 24823293)
- 3-methyladenine inhibits the reaction [Cadmium Chloride results in increased negative regulation of mitotic cell cycle], in A549 Cells (PMID 29179951)
- 3-methyladenine inhibits the reaction [Camptothecin results in increased negative regulation of mitotic cell cycle], in Prostate, Cell Line, Tumor (PMID 30885713)
- MAD2L1 protein affects the reaction [3-methyladenine inhibits the reaction [Camptothecin results in increased negative regulation of mitotic cell cycle]], in Prostate, Cell Line, Tumor (PMID 30885713)
- 3-methyladenine inhibits the reaction [dimethyl alpha-ketoglutarate results in increased negative regulation of phosphatidylinositol 3-kinase activity], in Kidney, Cell Line, Tumor (PMID 36111830)
- 3-methyladenine inhibits the reaction [Doxorubicin results in increased negative regulation of protein localization to lysosome], in Human Umbilical Vein Endothelial Cells, Cells, Cultured (PMID 31226464)
- 3-methyladenine inhibits the reaction [[Doxorubicin results in increased negative regulation of protein localization to lysosome] which affects the localization of CTSD protein], in Human Umbilical Vein Endothelial Cells, Cells, Cultured (PMID 31226464)
- 3-methyladenine inhibits the reaction [Bongkrekic Acid results in increased neutrophil extracellular trap], in Neutrophils (PMID 39730015)
- 3-methyladenine inhibits the reaction [Caffeine inhibits the reaction [2,2'-azobis(2-amidinopropane) results in increased oxidative stress-induced premature senescence]], in Skin, Melanocytes, Cell Line, Tumor (PMID 30555576)
- 3-methyladenine inhibits the reaction [Caffeine inhibits the reaction [2,2'-azobis(2-amidinopropane) results in increased oxidative stress-induced premature senescence]], in Skin, Keratinocytes, Cells, Cultured (PMID 30555576)
- 3-methyladenine inhibits the reaction [Caffeine inhibits the reaction [[2,2'-azobis(2-amidinopropane) results in increased oxidative stress-induced premature senescence] which results in increased expression of GLB1 protein]], in Skin, Melanocytes, Cell Line, Tumor (PMID 30555576)
- 3-methyladenine inhibits the reaction [Caffeine inhibits the reaction [[2,2'-azobis(2-amidinopropane) results in increased oxidative stress-induced premature senescence] which results in increased expression of GLB1 protein]], in Skin, Keratinocytes, Cells, Cultured (PMID 30555576)
- 3-methyladenine inhibits the reaction [Caffeine inhibits the reaction [[2,2'-azobis(2-amidinopropane) results in increased oxidative stress-induced premature senescence] which results in increased siRNA-independent facultative heterochromatin formation]], in Skin, Melanocytes, Cell Line, Tumor (PMID 30555576)
- 3-methyladenine inhibits the reaction [Docosahexaenoic Acids results in increased peptidase activator activity involved in apoptotic process], in Lung, Epithelial Cells, Cell Line, Tumor (PMID 26381084)
- 3-methyladenine inhibits the reaction [Eicosapentaenoic Acid results in increased peptidase activator activity involved in apoptotic process], in Lung, Epithelial Cells, Cell Line, Tumor (PMID 26381084)
- 3-methyladenine inhibits the reaction [Resveratrol results in increased phagosome acidification], in Hep G2 Cells (PMID 25943029)
- 3-methyladenine results in decreased phagosome acidification, in Hep G2 Cells (PMID 25943029)
- 3-methyladenine inhibits the reaction [Biological Products results in increased positive regulation of apoptotic DNA fragmentation], in Mammary Glands, Human, Cell Line, Tumor (PMID 28219700)
- 3-methyladenine inhibits the reaction [Doxorubicin results in increased positive regulation of apoptotic DNA fragmentation], in Human Umbilical Vein Endothelial Cells, Cells, Cultured (PMID 31226464)
- 3-methyladenine inhibits the reaction [Nicotine results in increased positive regulation of apoptotic DNA fragmentation], in Lung, Macrophages, Alveolar (PMID 33010382)
- aloxistatin inhibits the reaction [3-methyladenine inhibits the reaction [Nicotine results in increased positive regulation of apoptotic DNA fragmentation]], in Lung, Macrophages, Alveolar (PMID 33010382)
- [3-methyladenine co-treated with cobaltous chloride co-treated with TP53 gene mutant form] results in increased positive regulation of apoptotic process, in Neurons, Cell Line, Tumor (PMID 23380477)
- [3-methyladenine co-treated with fosbretabulin] affects positive regulation of apoptotic process, in Stomach (PMID 24321340)
- 3-methyladenine inhibits the reaction [2,4,4'-trichlorobiphenyl results in increased positive regulation of apoptotic process], in Hepatocytes, Cell Line (PMID 29518472)
- 3-methyladenine inhibits the reaction [2,5,2',5'-tetrachlorobiphenyl results in increased positive regulation of apoptotic process], in Hepatocytes, Cell Line (PMID 29518472)
- 3-methyladenine inhibits the reaction [hydroxyethyl methacrylate results in increased positive regulation of apoptotic process], in Molar, Dental Pulp, Cells, Cultured (PMID 28184909)
- 3-methyladenine inhibits the reaction [polyphyllin I results in increased positive regulation of apoptotic process], in Myeloid Cells, Cell Line, Tumor (PMID 31421117)
- 3-methyladenine promotes the reaction [fosbretabulin affects positive regulation of apoptotic process], in Liver, Cell Line, Tumor (PMID 24321340)
- 3-methyladenine promotes the reaction [hydroquinone results in increased positive regulation of apoptotic process], in Lymphoid Progenitor Cells, Cell Line (PMID 28263894)
- 3-methyladenine promotes the reaction [pterostilbene results in increased positive regulation of apoptotic process], in Lung, Cell Line, Tumor (PMID 24154491)
- 3-methyladenine promotes the reaction [Resveratrol affects positive regulation of apoptotic process], in T-Lymphocytes, Cell Line, Tumor (PMID 24331535)
- 3-methyladenine promotes the reaction [usnic acid results in increased positive regulation of apoptotic process], in Hep G2 Cells (PMID 25078063)
- 3-methyladenine inhibits the reaction [embelin results in increased positive regulation of autophagic cell death], in Tongue, Epithelial Cells, Cell Line, Tumor (PMID 28722333)
- 3-methyladenine inhibits the reaction [2,4,4'-trichlorobiphenyl results in increased positive regulation of autophagosome assembly], in Hepatocytes, Cell Line (PMID 29518472)
- 3-methyladenine inhibits the reaction [2,5,2',5'-tetrachlorobiphenyl results in increased positive regulation of autophagosome assembly], in Hepatocytes, Cell Line (PMID 29518472)
- 3-methyladenine inhibits the reaction [Biological Products results in increased positive regulation of autophagosome assembly], in Mammary Glands, Human, Cell Line, Tumor (PMID 28219700)
- 3-methyladenine inhibits the reaction [Caffeine results in increased positive regulation of autophagosome assembly], in Skin, Melanocytes, Cell Line, Tumor (PMID 30555576)
- 3-methyladenine inhibits the reaction [Docosahexaenoic Acids results in increased positive regulation of autophagosome assembly], in Lung, Epithelial Cells, Cell Line, Tumor (PMID 26381084)
- 3-methyladenine inhibits the reaction [Eicosapentaenoic Acid results in increased positive regulation of autophagosome assembly], in Lung, Epithelial Cells, Cell Line, Tumor (PMID 26381084)
- 3-methyladenine inhibits the reaction [gossypetin promotes the reaction [malondialdehyde-low density lipoprotein, human results in increased positive regulation of autophagosome assembly]], in Human Umbilical Vein Endothelial Cells, Cells, Cultured (PMID 25622137)
- 3-methyladenine inhibits the reaction [malondialdehyde-low density lipoprotein, human results in increased positive regulation of autophagosome assembly], in Human Umbilical Vein Endothelial Cells, Cells, Cultured (PMID 25622137)
- 3-methyladenine inhibits the reaction [polyphyllin I results in increased positive regulation of autophagosome assembly], in Myeloid Cells, Cell Line, Tumor (PMID 31421117)
- 3-methyladenine inhibits the reaction [Resveratrol results in increased positive regulation of autophagosome assembly], in Hep G2 Cells (PMID 25943029)
- 3-methyladenine results in decreased positive regulation of autophagosome assembly, in Hep G2 Cells (PMID 25943029)
- 3-methyladenine inhibits the reaction [2-tert-butyl-4-quinone metabolite results in increased positive regulation of autophagy], in Lung, Cell Line, Tumor (PMID 25289770)
- 3-methyladenine inhibits the reaction [2-tert-butyl-4-quinone results in increased positive regulation of autophagy], in Lung, Cell Line, Tumor (PMID 25289770)
- 3-methyladenine inhibits the reaction [Arsenic Trioxide results in increased positive regulation of autophagy], in Hepatic Stellate Cells, Cell Line (PMID 30677399)
- 3-methyladenine inhibits the reaction [[cobaltous chloride co-treated with TP53 gene mutant form] results in increased positive regulation of autophagy], in Neurons, Cell Line, Tumor (PMID 23380477)
- 3-methyladenine inhibits the reaction [gossypetin results in increased positive regulation of autophagy], in Human Umbilical Vein Endothelial Cells, Cells, Cultured (PMID 25622137)
- 3-methyladenine inhibits the reaction [Particulate Matter results in increased positive regulation of autophagy], in Bronchi, Epithelial Cells, Cell Line (PMID 29781141)
- 3-methyladenine inhibits the reaction [Plant Preparations results in increased positive regulation of autophagy], in Hep G2 Cells (PMID 25289774)
- 3-methyladenine inhibits the reaction [Proanthocyanidins results in increased positive regulation of autophagy], in Hep G2 Cells (PMID 25289774)
- 3-methyladenine inhibits the reaction [pterostilbene results in increased positive regulation of autophagy], in Lung, Cell Line, Tumor (PMID 24154491)
- 3-methyladenine inhibits the reaction [Resveratrol affects positive regulation of autophagy], in Human Umbilical Vein Endothelial Cells (PMID 23358928)
- 3-methyladenine inhibits the reaction [Valproic Acid results in increased positive regulation of autophagy], in Lymphocytes, Cell Line, Tumor (PMID 25446377)
- 3-methyladenine inhibits the reaction [Phytochemicals results in increased positive regulation of cell death], in HeLa Cells (PMID 25305377)
- 3-methyladenine inhibits the reaction [sodium arsenite affects positive regulation of cell death], in Prostate, Cell Line, Tumor (PMID 24100277)
- 3-methyladenine promotes the reaction [2-tert-butyl-4-quinone metabolite results in increased positive regulation of cell death], in Lung, Cell Line, Tumor (PMID 25289770)
- 3-methyladenine promotes the reaction [2-tert-butyl-4-quinone results in increased positive regulation of cell death], in Lung, Cell Line, Tumor (PMID 25289770)
- 3-methyladenine inhibits the reaction [Biological Products results in decreased positive regulation of cell population proliferation], in Mammary Glands, Human, Cell Line, Tumor (PMID 28219700)
- 3-methyladenine inhibits the reaction [Particulate Matter results in increased positive regulation of cellular response to oxidative stress], in Bronchi, Epithelial Cells, Cell Line (PMID 29781141)
- 3-methyladenine inhibits the reaction [Arsenic Trioxide results in increased positive regulation of collagen biosynthetic process], in Hepatic Stellate Cells, Cell Line (PMID 30677399)
- 3-methyladenine inhibits the reaction [4-amino-2-trifluoromethyl-phenyl retinate results in decreased positive regulation of G1/S transition of mitotic cell cycle], in Myeloid Progenitor Cells, Cell Line, Tumor (PMID 28130038)
- 3-methyladenine inhibits the reaction [Potassium Dichromate results in increased positive regulation of glycolytic process], in A549 Cells (PMID 32569804)
- 3-methyladenine inhibits the reaction [Arsenic Trioxide results in increased positive regulation of hepatic stellate cell activation], in Hepatic Stellate Cells, Cell Line (PMID 30677399)
- 3-methyladenine inhibits the reaction [Doxorubicin results in increased positive regulation of lysosomal membrane permeability], in Human Umbilical Vein Endothelial Cells, Cells, Cultured (PMID 31226464)
- 3-methyladenine promotes the reaction [embelin results in decreased positive regulation of mitochondrial membrane potential], in Tongue, Epithelial Cells, Cell Line, Tumor (PMID 28722333)
- 3-methyladenine inhibits the reaction [Curcumin results in increased positive regulation of mitophagy], in Thyroid Gland, Cell Line, Tumor (PMID 37634662)
- 3-methyladenine inhibits the reaction [4-amino-2-trifluoromethyl-phenyl retinate results in increased positive regulation of myeloid leukocyte differentiation], in Myeloid Progenitor Cells, Cell Line, Tumor (PMID 28130038)
- 3-methyladenine inhibits the reaction [Particulate Matter results in increased positive regulation of NF-kappaB transcription factor activity], in Bronchi, Epithelial Cells, Cell Line (PMID 28867211)
- 3-methyladenine results in increased positive regulation of phosphatidylinositol 3-kinase activity, in Kidney, Cell Line, Tumor (PMID 36111830)
- 3-methyladenine inhibits the reaction [Acetaldehyde results in increased positive regulation of protein localization to lysosome], in Hep G2 Cells (PMID 35595033)
- 3-methyladenine inhibits the reaction [[Acetaldehyde results in increased positive regulation of protein localization to lysosome] which affects the localization of FTH1 protein], in Hep G2 Cells (PMID 35595033)
- 3-methyladenine inhibits the reaction [Ethanol results in increased positive regulation of protein localization to lysosome], in Hep G2 Cells (PMID 35595033)
- 3-methyladenine inhibits the reaction [[Ethanol results in increased positive regulation of protein localization to lysosome] which affects the localization of FTH1 protein], in Hep G2 Cells (PMID 35595033)
- 3-methyladenine results in decreased positive regulation of protein targeting to vacuole involved in autophagy, in Astrocytes, Cell Line, Tumor (PMID 28182653)
- [3-methyladenine results in decreased positive regulation of protein targeting to vacuole involved in autophagy] which affects the localization of APOD protein, in Astrocytes, Cell Line, Tumor (PMID 28182653)
- 3-methyladenine inhibits the reaction [Doxorubicin results in increased positive regulation of release of cytochrome c from mitochondria], in Human Umbilical Vein Endothelial Cells, Cells, Cultured (PMID 31226464)
- 3-methyladenine inhibits the reaction [Resveratrol inhibits the reaction [Palmitic Acid results in increased positive regulation of sequestering of triglyceride]], in Hep G2 Cells (PMID 25943029)
- 3-methyladenine promotes the reaction [Palmitic Acid results in increased positive regulation of sequestering of triglyceride], in Hep G2 Cells (PMID 25943029)
- [3-methyladenine co-treated with cobaltous chloride co-treated with TP53 gene mutant form] results in increased positive regulation of superoxide anion generation, in Neurons, Cell Line, Tumor (PMID 23380477)
- 3-methyladenine inhibits the reaction [allyl sulfide results in increased protein lipidation], in Hep G2 Cells (PMID 37209385)
- 3-methyladenine inhibits the reaction [allyl sulfide results in increased protein lipidation], in Liver, Cell Line, Tumor (PMID 37209385)
- 3-methyladenine inhibits the reaction [[[alpha-Chlorohydrin co-treated with Diosgenin] results in increased protein lipidation] which results in increased lipidation of MAP1LC3B protein], in HEK293 Cells (PMID 35149085)
- 3-methyladenine inhibits the reaction [alpha-Chlorohydrin results in increased protein lipidation], in Hep G2 Cells (PMID 32702505)
- 3-methyladenine inhibits the reaction [bisphenol A results in increased protein lipidation], in Spleen, B-Lymphocytes, Cell Line (PMID 37257343)
- 3-methyladenine inhibits the reaction [[Cadmium Chloride results in increased abundance of Cadmium] which results in increased protein lipidation], in A549 Cells (PMID 34481905, 36336208)
- 3-methyladenine inhibits the reaction [[Cadmium Chloride results in increased abundance of Cadmium] which results in increased protein lipidation], in Embryo, Mammalian, Lung, Fibroblasts, Cell Line (PMID 34481905, 36336208)
- 3-methyladenine inhibits the reaction [Cannabidiol results in increased protein lipidation], in Placenta, Trophoblasts, Cell Line, Transformed (PMID 34302491)
- 3-methyladenine inhibits the reaction [Doxorubicin results in increased protein lipidation], in Myocytes, Cardiac, Cell Line (PMID 37062353)
- 3-methyladenine inhibits the reaction [Raloxifene Hydrochloride results in increased protein lipidation], in MCF-7 Cells (PMID 25537862)
- 3-methyladenine results in decreased protein lipidation, in Hep G2 Cells (PMID 32702505)
- 3-methyladenine results in decreased protein lipidation, in Urinary Bladder, Cell Line, Tumor (PMID 36193553)
- 3-methyladenine results in increased protein lipidation, in Spleen, B-Lymphocytes, Cell Line (PMID 37257343)
- Ropivacaine inhibits the reaction [3-methyladenine results in decreased protein lipidation], in Urinary Bladder, Cell Line, Tumor (PMID 36193553)
- 3-methyladenine inhibits the reaction [4-amino-2-trifluoromethyl-phenyl retinate results in increased protein lipidation involved in autophagosome assembly], in Myeloid Progenitor Cells, Cell Line, Tumor (PMID 28130038)
- 3-methyladenine inhibits the reaction [Biological Products results in increased protein lipidation involved in autophagosome assembly], in Mammary Glands, Human, Cell Line, Tumor (PMID 28219700)
- 3-methyladenine inhibits the reaction [embelin results in increased protein lipidation involved in autophagosome assembly], in Tongue, Epithelial Cells, Cell Line, Tumor (PMID 28722333)
- 3-methyladenine inhibits the reaction [hydroquinone results in increased protein lipidation involved in autophagosome assembly], in Lymphoid Progenitor Cells, Cell Line (PMID 28263894)
- 3-methyladenine inhibits the reaction [polyphyllin I results in increased protein lipidation involved in autophagosome assembly], in Myeloid Cells, Cell Line, Tumor (PMID 31421117)
- 3-methyladenine inhibits the reaction [Potassium Dichromate results in increased protein lipidation involved in autophagosome assembly], in A549 Cells (PMID 32569804)
- 3-methyladenine inhibits the reaction [U 0126 results in increased protein lipidation involved in autophagosome assembly], in Caco-2 Cells (PMID 34580807)
- 3-methyladenine promotes the reaction [Iron Compounds results in increased protein lipidation involved in autophagosome assembly], in Cornea, Epithelial Cells, Cell Line (PMID 28483490)
- 3-methyladenine results in increased protein lipidation involved in autophagosome assembly, in Cornea, Epithelial Cells, Cell Line (PMID 28483490)
- 3-methyladenine inhibits the reaction [[Arsenic Trioxide co-treated with lipopolysaccharide, Escherichia coli O111 B4] results in increased pyroptosis], in Hep G2 Cells (PMID 30237538)
- 3-methyladenine inhibits the reaction [1-nitropyrene results in increased reactive oxygen species biosynthetic process], in Bronchi, Epithelial Cells (PMID 29078374)
- 3-methyladenine inhibits the reaction [gingerol inhibits the reaction [Hydrogen Peroxide results in increased reactive oxygen species biosynthetic process]], in Human Umbilical Vein Endothelial Cells (PMID 27451028)
- Taurine promotes the reaction [3-methyladenine inhibits the reaction [1-nitropyrene results in increased reactive oxygen species biosynthetic process]], in Bronchi, Epithelial Cells (PMID 29078374)
- 3-methyladenine inhibits the reaction [[Particulate Matter affects reactive oxygen species metabolic process] which results in increased abundance of Reactive Oxygen Species], in Bronchi, Epithelial Cells, Cell Line (PMID 29781141)
- 3-methyladenine inhibits the reaction [[Quercetin results in increased reactive oxygen species metabolic process] which results in increased abundance of Reactive Oxygen Species], in Tongue, Cell Line, Tumor (PMID 40009568)
- 3-methyladenine inhibits the reaction [1-nitropyrene affects regulation of mitochondrial membrane potential], in Bronchi, Epithelial Cells (PMID 29078374)
- 3-methyladenine promotes the reaction [Acrolein affects regulation of mitochondrial membrane potential], in Human Umbilical Vein Endothelial Cells (PMID 30205151)
- Taurine promotes the reaction [3-methyladenine inhibits the reaction [1-nitropyrene affects regulation of mitochondrial membrane potential]], in Bronchi, Epithelial Cells (PMID 29078374)
- 3-methyladenine promotes the reaction [[1,3-dichloro-2-propanol affects triglyceride metabolic process] which results in increased abundance of Triglycerides], in Hep G2 Cells (PMID 33581215)
- 3-methyladenine inhibits the reaction [[Cadmium Chloride results in increased abundance of Cadmium] which results in increased wound healing, spreading of cells], in A549 Cells (PMID 36336208)
- 3-methyladenine inhibits the reaction [[Cadmium Chloride results in increased abundance of Cadmium] which results in increased wound healing, spreading of cells], in Embryo, Mammalian, Lung, Fibroblasts, Cell Line (PMID 36336208)
- 3-methyladenine inhibits the reaction [epigallocatechin gallate results in decreased wound healing, spreading of cells], in Kidney, Cell Line, Tumor (PMID 39313106)
